3-demethylubiquinone Q2
Mus musculus, Comparative Toxicogenomics Database, MeSH C509658

3-demethylubiquinone Q2 analog results in decreased activity of protein:
- Trp53 (PMID 16320003)

3-demethylubiquinone Q2 results in decreased activity of protein:
- Trp53 (PMID 16320003)
